Type 2 Diabetes Complicated With Heart Failure: Research on Therapeutic Mechanism and Potential Drug Development Based on Insulin Signaling Pathway
Type 2 Diabetes Complicated With Heart Failure: Research on Therapeutic Mechanism and Potential Drug Development Based on Insulin Signaling Pathway. Hui Ye, et al. Front Pharmacol. 2022;13:816588. PMC8927800, F1

Insulin signaling pathway.

Possible Homo sapiens genes, matched automatically to the figure's text: IGF1, IRS1, IRS2, MTOR, PDK1
Possible Mus musculus genes, matched automatically to the figure's text: Irs1, Irs2, ras, Mtor, Pdk1
